# L-Tyrosine + Peptidyl-carrier protein + ATP <=> L-Tyrosyl-[pcp] + AMP + Diphosphate
KEGG reaction R06751

Equation
L-Tyrosine + Peptidyl-carrier protein + ATP <=> L-Tyrosyl-[pcp] + AMP + Diphosphate

Compounds
ATP (C00002, C10H16N5O13P3)
Diphosphate (C00013, H4P2O7)
AMP (C00020, C10H14N5O7P)
L-Tyrosine (C00082, C9H11NO3)
L-Tyrosyl-[pcp] (C12461, C9H10NO2SR)
Peptidyl-carrier protein (C21097, HSR)

Substrate-product pairs
L-Tyrosyl-[pcp] / Peptidyl-carrier protein (RC00039)
L-Tyrosine / L-Tyrosyl-[pcp] (RC00137)

Pathways
Novobiocin biosynthesis (map00401)
Metabolic pathways (map01100)
Biosynthesis of secondary metabolites (map01110)

Orthologs
novobiocin biosynthesis protein NovH (novH, K12701)

Comment
peptide synthetase, NovH CloH CouH
Peptidyl-carrier protein is pcp domain of the enzyme itself.
